Candidate Homo sapiens genes, from OCR of the figure and alias matching: LRP6, LRP5, APC, CTNNB1

Caption: Role of axin in Wnt signaling in bone. (A) In the absence of Wnt ligands, β-catenin is constructively targeted for degradation via a multiprotein destruction complex. β-Catenin is phosphorylated by GSK-3β and then targeted for ubiquitination (Ub) and proteosomal degradation. Axin plays a key role in this process of β-catenin degradation and thus functions as an inhibitor of the canonical Wnt-β pathway. (B) Binding of canonical Wnt ligands to their co-receptors Fz and LRP5/6 prevent β-catenin phosphorylation by GSK-3β, which in turn prevent its degradation and allows it to move to the nucleus to mediate gene expression.
Paper: Role of Regulators of G Protein Signaling Proteins in Bone Physiology and Pathophysiology. Joel Jules, et al. Prog Mol Biol Transl Sci. ;133:47-75. PMC4817727, F3
Pathway figure: Role of axin in Wnt signaling in bone
